BioModels BIOMD0000000954: Pandey2018-reversible transition between quiescence and proliferation

Organism: Homo sapiens
Publication: PMID 29856829
Annotated as: GO:0007049, GO:0044838

Cells switch between quiescence and proliferation states for maintaining tissue homeostasis and regeneration. At the restriction point (R-point), cells become irreversibly committed to the completion of the cell cycle independent of mitogen. The mechanism involving hyper-phosphorylation of retinoblastoma (Rb) and activation of transcription factor E2F is linked to the R-point passage. However, stress stimuli trigger exit from the cell cycle back to the mitogen-sensitive quiescent state after Rb hyper-phosphorylation but only until APC/CCdh1 inactivation. In this study, we developed a mathematical model to investigate the reversible transition between quiescence and proliferation in mammalian cells with respect to mitogen and stress signals. The model integrates the current mechanistic knowledge and accounts for the recent experimental observations with cells exiting quiescence and proliferating cells. We show that Cyclin E:Cdk2 couples Rb-E2F and APC/CCdh1 bistable switches and temporally segregates the R-point and the G1/S transition. A redox-dependent mutual antagonism between APC/CCdh1 and its inhibitor Emi1 makes the inactivation of APC/CCdh1 bistable. We show that the levels of Cdk inhibitor (CKI) and mitogen control the reversible transition between quiescence and proliferation. Further, we propose that shifting of the mitogen-induced transcriptional program to G2-phase in proliferating cells might result in an intermediate Cdk2 activity at the mitotic exit and in the immediate inactivation of APC/CCdh1. Our study builds a coherent framework and generates hypotheses that can be further explored by experiments.

Compartments: compartment (size 1)

Species
- Myc: initial 0; UniProt P01106 MYC
- CycDT: initial 0; UniProt P24385 CCND1; NCIT:C25304
- CycET: initial 0.119; NCIT:C25304; UniProt P24864 CCNE1
- CycAT: initial 0; NCIT:C25304; UniProt P20248 CCNA2
- E2FT: initial 0.106; NCIT:C25304; PR:000050007
- Comp1: initial 0.105; GO:0035189
- Comp2: initial 0; GO:0035189
- Rbp: initial 0; NCIT:C44044; UniProt P06400 RB1
- CkiT: initial 0.2; NCIT:C2185; NCIT:C25304
- CycECki: initial 0.115; NCIT:C2185; UniProt P24864 CCNE1
- CycDCki: initial 0; UniProt P24385 CCND1; NCIT:C2185
- CycACki: initial 0; NCIT:C2185; UniProt P20248 CCNA2
- Cdh1dp: initial 1; NCIT:C25304; UniProt Q9UM11 FZR1
- Emi1T: initial 0.002; NCIT:C25304; UniProt Q9UKT4 FBXO5
- EmiC: initial 0.002; NCIT:C47881; UniProt Q9UKT4 FBXO5; UniProt Q9UM11 FZR1
- Cdh1: initial 0.998; UniProt Q9UM11 FZR1
- UbI: initial 0.02; NCIT:C16796; NCIT:C17227
- E2F: initial 0.001; fixed; PR:000050007
- Rb: initial 0.894; fixed; UniProt P06400 RB1
- Rbpp: initial 0.001; NCIT:C17648; UniProt P06400 RB1
- CycE: initial 0.004; fixed; UniProt P24864 CCNE1
- CycD: initial 0; fixed; UniProt P24385 CCND1
- CycA: initial 0; fixed; UniProt P20248 CCNA2
- Cdh1p: initial 1.12757e-16; fixed; UniProt Q9UM11 FZR1
- Cdh1T: initial 1; fixed; NCIT:C25304; UniProt Q9UM11 FZR1

Reactions
1. reaction for Myc production: (nothing) => Myc
   rate = compartment * Rate_Law_for_reaction_for_Myc_production(Ksm, S)
2. reaction for Myc decay: Myc => (nothing)
   rate = compartment * Rate_Law_for_reaction_for_Myc_decay(Kdm, Myc)
   NCIT:C75947
3. reaction for CycDT production: (nothing) => CycDT
   modifier: Myc (raises the rate)
   rate = compartment * Rate_Law_for_reaction_for_CycDT_production(Kscycdm, Myc, Kscycds, S)
4. reaction CycDT decay: CycDT => (nothing)
   rate = compartment * Rate_Law_for_reaction_CycDT_decay(Kdcycd, CycDT)
   NCIT:C75947
5. reaction for CycET production: (nothing) => CycET
   modifiers: Myc, E2F (raises the rate)
   rate = compartment * Rate_Law_for_reaction_for_CycET_production(Kscyceb, Kscycem, Myc, Kscyce, E2F, Khcyce)
6. reaction CycET decay: CycET => (nothing)
   modifier: CycA (raises the rate)
   rate = compartment * Rate_Law_for_reaction_CycET_decay(Kdcyce, Kdcycea, CycA, CycET)
   NCIT:C75947
7. reaction for CycAT production: (nothing) => CycAT
   modifier: E2F (raises the rate)
   rate = compartment * Rate_Law_for_reaction_for_CycAT_production(Kscyca, E2F, Khcyca)
8. reaction CycAT decay: CycAT => (nothing)
   modifier: Cdh1 (raises the rate)
   rate = compartment * Rate_Law_for_reaction_CycAT_decay(Kdcyca, Kdcycac, Cdh1, CycAT)
   NCIT:C75947
9. reaction for E2FT production: (nothing) => E2FT
   modifiers: Myc, E2F (raises the rate)
   rate = compartment * Rate_Law_for_reaction_for_E2FT_production(Kse2fb, Kse2fm, Myc, Kse2f, E2F, Khe2f)
10. reaction E2FT decay: E2FT => (nothing)
   modifier: CycA (raises the rate)
   rate = compartment * Rate_Law_for_reaction_E2FT_decay(Kde2f, Kde2fa, CycA, E2FT)
   NCIT:C75947
11. reaction Comp1 production: (nothing) => Comp1
   modifiers: E2F (raises the rate), Rb, Comp2
   rate = compartment * Rate_Law_for_reaction_Comp1_production(Kase2f, E2F, Rb, Kdprbp, Comp2, JdpRb)
12. reaction Comp1 decay: Comp1 => (nothing)
   modifiers: CycD (raises the rate), CycE (raises the rate), CycA (raises the rate)
   rate = compartment * Rate_Law_for_reaction_Comp1_decay(Kdise2f, Comp1, Kprb, CycD, JpRb, Kppeb, CycE, CycA, JppRb, Kde2f, Kde2fa)
   NCIT:C75947
13. reaction for Comp2 production: (nothing) => Comp2
   modifiers: E2F (raises the rate), Rbp, CycD, Comp1
   rate = compartment * Rate_Law_for_reaction_for_Comp2_production(Kase2f, E2F, Rbp, Kprb, CycD, Comp1, JpRb)
14. reaction Comp2 decay: Comp2 => (nothing)
   modifiers: CycE (raises the rate), CycA (raises the rate)
   rate = compartment * Rate_Law_for_reaction_Comp2_decay(Kdise2f, Comp2, Kdprbp, JdpRb, Kprbp, CycE, CycA, JpRbp, Kde2f, Kde2fa)
   NCIT:C75947
15. reactionfor Rbp production: (nothing) => Rbp
   modifiers: CycD (raises the rate), Rb, Comp2, CycA (raises the rate)
   rate = compartment * Rate_Law_for_reactionfor_Rbp_production(Kprb, CycD, Rb, JpRb, Kdise2f, Comp2, Kde2f, Kde2fa, CycA)
16. reaction for Rbp decay: Rbp => (nothing)
   modifiers: E2F (raises the rate), CycE, CycA
   rate = compartment * Rate_Law_for_reaction_for_Rbp_decay(Kase2f, E2F, Rbp, Kdprbp, JpRbp, Kprbp, CycE, CycA, JpRb)
   NCIT:C75947
17. reaction for CkiT production: (nothing) => CkiT
   rate = compartment * Rate_Law_for_reaction_for_CkiT_production(Kscki)
18. reaction for CkiT decay: CkiT => (nothing)
   modifiers: CycE (raises the rate), CycA (raises the rate), UbI (raises the rate)
   rate = compartment * Rate_Law_for_reaction_for_CkiT_decay(Kdcki, Kdckic, CycE, CycA, UbI, CkiT)
   NCIT:C75947
19. reaction for CycECki production: (nothing) => CycECki
   modifiers: CycE, CkiT, CycDCki, CycACki
   rate = compartment * Rate_Law_for_reaction_for_CycECki_production(Kascki, CycE, CkiT, CycECki, CycDCki, CycACki)
20. reaction for CycECki decay: CycECki => (nothing)
   modifiers: CycA (raises the rate), CycE (raises the rate), UbI (raises the rate)
   rate = compartment * Rate_Law_for_reaction_for_CycECki_decay(Kdiscki, Kdcyce, Kdcycea, CycA, Kdcki, Kdckic, CycE, UbI, CycECki)
   NCIT:C75947
21. reaction for CycDCki production: (nothing) => CycDCki
   modifiers: CycD, CkiT, CycECki, CycACki
   rate = compartment * Rate_Law_for_reaction_for_CycDCki_production(Kascki, CycD, CkiT, CycECki, CycDCki, CycACki)
22. reaction for CycDCki decay: CycDCki => (nothing)
   modifiers: CycE (raises the rate), CycA (raises the rate), UbI (raises the rate)
   rate = compartment * Rate_Law_for_reaction_for_CycDCki_decay(Kdiscki, Kdcycd, Kdcki, Kdckic, CycE, CycA, UbI, CycDCki)
   NCIT:C75947
23. reaction for CycACki production: (nothing) => CycACki
   modifiers: CycA, CkiT, CycECki, CycDCki
   rate = compartment * Rate_Law_for_reaction_for_CycACki_production(Kascki, CycA, CkiT, CycECki, CycDCki, CycACki)
24. reaction for CycACki decay: CycACki => (nothing)
   modifiers: Cdh1 (raises the rate), CycE (raises the rate), CycA (raises the rate), UbI (raises the rate)
   rate = compartment * Rate_Law_for_reaction_for_CycACki_decay(Kdiscki, Kdcyca, Kdcycac, Cdh1, Kdcki, Kdckic, CycE, CycA, UbI, CycACki)
   NCIT:C75947
25. reaction for Cdh1dp production: (nothing) => Cdh1dp
   modifier: Cdh1T
   rate = compartment * Rate_Law_for_reaction_for_Cdh1dp_production(Kacdh1, Cdh1T, Cdh1dp, JdpCdh1)
26. reaction for Cdh1dp decay: Cdh1dp => (nothing)
   modifiers: CycE, CycA (raises the rate)
   rate = compartment * Rate_Law_for_reaction_for_Cdh1dp_decay(Kicdh1e, CycE, Kicdh1a, CycA, Cdh1dp, JpCdh1)
   NCIT:C75947
27. reaction for Emi1T production: (nothing) => Emi1T
   modifier: E2F (raises the rate)
   rate = compartment * Rate_Law_for_reaction_for_Emi1T_production(Ksemi1, E2F, Khemi1)
28. reaction for Emi1T decay: Emi1T => (nothing)
   modifier: Cdh1 (raises the rate)
   rate = compartment * Rate_Law_for_reaction_for_Emi1T_decay(Kdemi1, Kdemi1c, Cdh1, Emi1T)
   NCIT:C75947
29. reaction for EmiC production: (nothing) => EmiC
   modifiers: Cdh1T, Emi1T
   rate = compartment * Rate_Law_for_reaction_for_EmiC_production(Cdh1T, EmiC, Kascdh1, Emi1T)
30. reaction for EmiC decay: EmiC => (nothing)
   modifier: Cdh1 (raises the rate)
   rate = compartment * Rate_Law_for_reaction_for_EmiC_decay(Kdiscdh1, Kdemi1, Kdemi1c, Cdh1, EmiC)
   NCIT:C75947
31. reaction for Cdh1 production: (nothing) => Cdh1
   modifiers: Cdh1T, EmiC, Cdh1dp
   rate = compartment * Rate_Law_for_reaction_for_Cdh1_production(Kacdh1, Cdh1T, EmiC, Cdh1, JdpCdh1, Cdh1dp, Kdiscdh1, Kdemi1, Kdemi1c)
32. reaction for Cdh1 decay: Cdh1 => (nothing)
   modifiers: CycE, CycA, Cdh1dp, Emi1T, EmiC
   rate = compartment * Rate_Law_for_reaction_for_Cdh1_decay(Kicdh1e, CycE, Kicdh1a, CycA, Cdh1, JpCdh1, Cdh1dp, Kascdh1, Emi1T, EmiC)
   NCIT:C75947
33. reaction for UbI production: (nothing) => UbI
   rate = compartment * Rate_Law_for_reaction_for_UbI_production(Ksub1)
34. reaction for UbI decay: UbI => (nothing)
   modifier: Cdh1 (raises the rate)
   rate = compartment * Rate_Law_for_reaction_for_UbI_decay(Kdub1, Kdub1c, Cdh1, UbI)
   NCIT:C75947
35. reaction for Rbpp production: (nothing) => Rbpp
   modifiers: CycE, CycA (raises the rate), Rbp (raises the rate), Comp2 (raises the rate), Rb, Comp1 (raises the rate)
   rate = compartment * Rate_Law_for_reaction_for_Rbpp_production(Kprbp, CycE, CycA, Rbp, JpRbp, Comp2, Kppeb, Rb, JppRb, Comp1)
36. reaction for Rbpp decay: Rbpp => (nothing)
   rate = compartment * Rate_Law_for_reaction_for_Rbpp_decay(Kdprbpp, Rbpp, JdpRb)
   NCIT:C75947

Rules and equations
- Rb = RbT - Rbp - Rbpp - Comp1 - Comp2
- CycA = CycAT - CycACki
- CycE = CycET - CycECki
- CycD = CycDT - CycDCki
- Cdh1p = Cdh1T - Cdh1 - EmiC
- E2F = E2FT - Comp1 - Comp2

Functions
- Rate_Law_for_reaction_CycDT_decay(kdcycd, CycDT) = kdcycd * CycDT
- Rate_Law_for_reaction_E2FT_decay(kde2f, kde2fa, CycA, E2FT) = (kde2f + kde2fa * CycA) * E2FT
- Rate_Law_for_reaction_Comp2_decay(kdise2f, comp2, kdprbp, JdpRb, kprbp, CycE, CycA, JpRbp, kde2f, kde2fa) = kdise2f * comp2 + kdprbp * comp2 / (JdpRb + comp2) + kprbp * (CycE + CycA) * comp2 / (JpRbp + comp2) + (kde2f + kde2fa * CycA) * comp2
- Rate_Law_for_reaction_CycET_decay(kdcyce, kdcycea, CycA, CycET) = (kdcyce + kdcycea * CycA) * CycET
- Rate_Law_for_reaction_CycAT_decay(kdcyca, kdcycac, Cdh1, CycAT) = (kdcyca + kdcycac * Cdh1) * CycAT
- Rate_Law_for_reaction_for_Myc_production(ksm, S) = ksm * S
- Rate_Law_for_reaction_for_CycET_production(kscyceb, kscycem, Myc, kscyce, E2F, khcyce) = kscyceb + kscycem * Myc + kscyce * E2F / (khcyce + E2F)
- Rate_Law_for_reaction_for_CycDT_production(kscycdm, Myc, kscycds, S) = kscycdm * Myc + kscycds * S
- Rate_Law_for_reaction_for_CycAT_production(kscyca, E2F, khcyca) = kscyca * E2F / (khcyca + E2F)
- Rate_Law_for_reaction_for_Myc_decay(kdm, myc) = kdm * myc
- Rate_Law_for_reaction_for_E2FT_production(kse2fb, kse2fm, Myc, kse2f, E2F, khe2f) = kse2fb + kse2fm * Myc + kse2f * E2F / (khe2f + E2F)
- Rate_Law_for_reaction_Comp1_production(kase2f, E2F, Rb, kdprbp, comp2, JdpRb) = kase2f * E2F * Rb + kdprbp * comp2 / (JdpRb + comp2)
- Rate_Law_for_reaction_Comp1_decay(kdise2f, comp1, kprb, CycD, JpRb, kpprb, CycE, CycA, JpRbp, kde2f, kde2fa) = kdise2f * comp1 + kprb * CycD * comp1 / (JpRb + comp1) + kpprb * (CycE + CycA) * comp1 / (JpRbp + comp1) + (kde2f + kde2fa * CycA) * comp1
- Rate_Law_for_reaction_for_Comp2_production(kase2f, E2F, Rbp, kprb, CycD, comp1, JpRb) = kase2f * E2F * Rbp + kprb * CycD * comp1 / (JpRb + comp1)
- Rate_Law_for_reaction_for_CkiT_production(kscki) = kscki
- Rate_Law_for_reaction_for_EmiC_decay(kdiscdh1, kdemi, kdemi1c, Cdh1, EmiC) = (kdiscdh1 + kdemi + kdemi1c * Cdh1) * EmiC
- Rate_Law_for_reaction_for_UbI_decay(kdubl, kdublc, Cdh1, Ubl) = (kdubl + kdublc * Cdh1) * Ubl
- Rate_Law_for_reaction_for_CycACki_production(kascki, CycA, CkiT, CycECki, CycDCki, CycACki) = kascki * CycA * (CkiT - CycECki - CycDCki - CycACki)
- Rate_Law_for_reaction_for_Rbpp_production(kprbp, CycE, CycA, Rbp, Jprbp, Comp2, kpprb, Rb, Jpprb, Comp1) = kprbp * (CycE + CycA) * Rbp / (Jprbp + Rbp) + kprbp * (CycE + CycA) * Comp2 / (Jprbp + Comp2) + kpprb * (CycE + CycA) * Rb / (Jpprb + Rb) + kpprb * (CycE + CycA) * Comp1 / (Jpprb + Comp1)
- Rate_Law_for_reaction_for_Rbpp_decay(kdprbpp, Rbpp, Jdprb) = kdprbpp * Rbpp / (Jdprb + Rbpp)
- Rate_Law_for_reaction_for_CycACki_decay(kdiscki, kdcyca, kdcycac, Cdh1, kdcki, kdckic, CycE, CycA, UbI, CycACki) = (kdiscki + kdcyca + kdcycac * Cdh1 + kdcki + kdckic * (CycE + CycA) * UbI) * CycACki
- Rate_Law_for_reaction_for_Cdh1dp_production(kacdh1, Cdh1T, Cdh1dp, Jdpcdh1) = kacdh1 * (Cdh1T - Cdh1dp) / (Jdpcdh1 + Cdh1T - Cdh1dp)
- Rate_Law_for_reaction_for_Cdh1dp_decay(kicdh1e, CycE, kicdh1a, CycA, Cdh1dp, Jpcdh1) = (kicdh1e * CycE + kicdh1a * CycA) * Cdh1dp / (Jpcdh1 + Cdh1dp)
- Rate_Law_for_reaction_for_Emi1T_production(ksemi1, E2F, khemi1) = ksemi1 * E2F / (khemi1 + E2F)
- Rate_Law_for_reactionfor_Rbp_production(kprb, CycD, Rb, JpRb, kdise2f, comp2, kde2f, kde2fa, CycA) = kprb * CycD * Rb / (JpRb + Rb) + kdise2f * comp2 + (kde2f + kde2fa * CycA) * comp2
- Rate_Law_for_reaction_for_Rbp_decay(kase2f, E2F, Rbp, kdprbp, JpRbp, kprbp, CycE, CycA, JpRb) = kase2f * E2F * Rbp + kdprbp * Rbp / (JpRb + Rbp) + kprbp * (CycE + CycA) * Rbp / (JpRbp + Rbp)
- Rate_Law_for_reaction_for_CycECki_decay(kdiscki, kdcyce, kcdycea, CycA, kdcki, kdckic, CycE, UbI, CycECki) = (kdiscki + kdcyce + kcdycea * CycA + kdcki + kdckic * (CycE + CycA) * UbI) * CycECki
- Rate_Law_for_reaction_for_Emi1T_decay(kdemi1, kdemi1c, Cdh1, Emi1T) = (kdemi1 + kdemi1c * Cdh1) * Emi1T
- Rate_Law_for_reaction_for_EmiC_production(Cdh1T, EmiC, kascdh1, Emi1T) = kascdh1 * (Cdh1T - EmiC) * (Emi1T - EmiC)
- Rate_Law_for_reaction_for_CycECki_production(kascki, CycD, CkiT, CycECki, CycDCki, CycACki) = kascki * CycD * (CkiT - CycECki - CycDCki - CycACki)
- Rate_Law_for_reaction_for_CkiT_decay(kdcki, kdckic, CycE, CycA, Ubl, CkiT) = (kdcki + kdckic * (CycE + CycA) * Ubl) * CkiT
- Rate_Law_for_reaction_for_CycDCki_production(kascki, CycD, CkiT, CycECki, CycDCki, CycACki) = kascki * CycD * (CkiT - CycECki - CycDCki - CycACki)
- Rate_Law_for_reaction_for_Cdh1_production(kacdh1, Cdh1T, EmiC, Cdh1, Jdpcdh1, Cdh1dp, kdiscdh1, kdemi, kdemi1c) = kacdh1 * (Cdh1T - EmiC - Cdh1) / (Jdpcdh1 + Cdh1T - Cdh1dp) + (kdiscdh1 + kdemi + kdemi1c * Cdh1) * (Cdh1dp - Cdh1)
- Rate_Law_for_reaction_for_UbI_production(ksubl) = ksubl
- Rate_Law_for_reaction_for_CycDCki_decay(kdiscki, kdcycd, kdcki, kdckic, CycE, CycA, UbI, CycDCki) = (kdiscki + kdcycd + kdcki + kdckic * (CycE + CycA) * UbI) * CycDCki
- Rate_Law_for_reaction_for_Cdh1_decay(kicdh1e, CycE, kicdh1a, CycA, Cdh1, Jpcdh1, Cdh1dp, kascdh1, Emi1T, EmiC) = (kicdh1e * CycE + kicdh1a * CycA) * Cdh1 / (Jpcdh1 + Cdh1dp) + kascdh1 * Cdh1 * (Emi1T - EmiC)

Parameters
S = 1; Ksm = 0.1; Kdm = 0.1; Kscycdm = 0.004; Kscycds = 0.004; Kdcycd = 0.008; Kscyceb = 0.0001; Kscycem = 0; Kscyce = 0.004; Kdcyce = 0.001; Kdcycea = 0.01; Khcyce = 0.25
Kscyca = 0.008; Kdcyca = 0.004; Kdcycac = 0.5; Khcyca = 0.1; Kse2fm = 0; Kse2f = 0.004; Kde2f = 0.003; Kde2fa = 0.01; Khe2f = 0.25; RbT = 1; Kase2f = 100; Kdise2f = 1
Kprb = 5; Kdprbp = 1; Kppeb = 0.5; Kdprbpp = 0.1; Kprbp = 2; JpRb = 0.01; JpRbp = 0.05; JdpRb = 0.05; JppRb = 0.5; Kscki = 0.04; Kdcki = 0.2; Kascki = 100
Kdiscki = 0.1; Ksub1 = 0.004; Kdub1 = 0.002; Kdub1c = 0.2; Ksemi1 = 0.45; Kdemi1 = 0.2; Kdemi1c = 2; Khemi1 = 0.1; Kascdh1 = 100; Kdiscdh1 = 0.1; Kacdh1 = 0.1; Kicdh1e = 0.14
Kicdh1a = 0.2; JdpCdh1 = 0.02; JpCdh1 = 0.25; Kse2fb = 0.0003; Kdckic = 1